3 reactions in ModelSEED biochemistry, ordered through shared intermediates.

1. 2 Charged-LEU-tRNAs <=> 2 LEU-tRNAs + Cyclo(L-leucyl-L-leucyl)
  unnamed reaction, rxn45534; EC 2.3.2.22
2. 3 O2 + 5 H+ + 6 Reduced-ferredoxins + Cyclo(L-leucyl-L-leucyl) <=> 4 H2O + 6 Oxidized-ferredoxins + Pulcherriminic acid
  unnamed reaction, rxn41064; EC 1.14.15.13
3. 2 Fe+3 + Pulcherriminic acid <=> H+ + pulcherrimin
  unnamed reaction, rxn47438

The MetaCyc pathway above is pulcherrimin biosynthesis.
Classes: Secondary Metabolite Biosynthesis